Organism: Oceanobacillus iheyensis (strain DSM 14371 / CIP 107618 / JCM 11309 / KCTC 3954 / HTE831)

Member: D-alanine--D-alanine ligase, gene ddl (OB1306), UniProt Q8ERJ6, EC 6.3.2.4
  2 D-alanine + ATP = D-alanyl-D-alanine + ADP + phosphate + H(+) [RHEA:11224]
  Cofactors: Mg(2+), Mn(2+)
  Location: Cytoplasm
  Function: Cell wall formation.
  Evidence for the pathway: by sequence model
Member: Phospho-N-acetylmuramoyl-pentapeptide-transferase, gene mraY (OB1468), UniProt Q8ER51, EC 2.7.8.13
  UDP-N-acetyl-alpha-D-muramoyl-L-alanyl-gamma-D-glutamyl-meso-2,6-diaminopimeloyl-D-alanyl-D-alanine + di-trans,octa-cis-undecaprenyl phosphate = di-trans,octa-cis-undecaprenyl diphospho-N-acetyl-alpha-D-muramoyl-L-alanyl-D-glutamyl-meso-2,6-diaminopimeloyl-D-alanyl-D-alanine + UMP [RHEA:28386]
  Cofactors: Mg(2+)
  Location: Cell membrane; Multi-pass membrane protein
  Evidence for the pathway: by sequence model
Member: UDP-N-acetylglucosamine 1-carboxyvinyltransferase 1, gene murA1 (OB2972), UniProt Q8EM86, EC 2.5.1.7
  phosphoenolpyruvate + UDP-N-acetyl-alpha-D-glucosamine = UDP-N-acetyl-3-O-(1-carboxyvinyl)-alpha-D-glucosamine + phosphate [RHEA:18681]
  Location: Cytoplasm
  Function: Cell wall formation. Adds enolpyruvyl to UDP-N-acetylglucosamine.
  Evidence for the pathway: by sequence model
Member: UDP-N-acetylglucosamine 1-carboxyvinyltransferase 2, gene murA2 (OB3003), UniProt Q8EM55, EC 2.5.1.7
  phosphoenolpyruvate + UDP-N-acetyl-alpha-D-glucosamine = UDP-N-acetyl-3-O-(1-carboxyvinyl)-alpha-D-glucosamine + phosphate [RHEA:18681]
  Location: Cytoplasm
  Function: Cell wall formation. Adds enolpyruvyl to UDP-N-acetylglucosamine.
  Evidence for the pathway: by sequence model
Member: UDP-N-acetylenolpyruvoylglucosamine reductase, gene murB (OB0556), UniProt Q8ESR4, EC 1.3.1.98
  UDP-N-acetyl-alpha-D-muramate + NADP(+) = UDP-N-acetyl-3-O-(1-carboxyvinyl)-alpha-D-glucosamine + NADPH + H(+) [RHEA:12248]
  Cofactors: FAD
  Location: Cytoplasm
  Evidence for the pathway: by sequence model
Member: UDP-N-acetylmuramate--L-alanine ligase, gene murC (OB2231), UniProt Q8EP84, EC 6.3.2.8
  UDP-N-acetyl-alpha-D-muramate + L-alanine + ATP = UDP-N-acetyl-alpha-D-muramoyl-L-alanine + ADP + phosphate + H(+) [RHEA:23372]
  Location: Cytoplasm
  Evidence for the pathway: by sequence model
Member: UDP-N-acetylmuramoylalanine--D-glutamate ligase, gene murD (OB1469), UniProt Q8ER50, EC 6.3.2.9
  UDP-N-acetyl-alpha-D-muramoyl-L-alanine + D-glutamate + ATP = UDP-N-acetyl-alpha-D-muramoyl-L-alanyl-D-glutamate + ADP + phosphate + H(+) [RHEA:16429]
  Location: Cytoplasm
  Function: Cell wall formation. Catalyzes the addition of glutamate to the nucleotide precursor UDP-N-acetylmuramoyl-L-alanine (UMA).
  Evidence for the pathway: by sequence model
Member: UDP-N-acetylmuramoyl-L-alanyl-D-glutamate--2,6-diaminopimelate ligase, gene murE1 (OB1466), UniProt Q8CZE6, EC 6.3.2.13
  UDP-N-acetyl-alpha-D-muramoyl-L-alanyl-D-glutamate + meso-2,6-diaminopimelate + ATP = UDP-N-acetyl-alpha-D-muramoyl-L-alanyl-gamma-D-glutamyl-meso-2,6-diaminopimelate + ADP + phosphate + H(+) [RHEA:23676]
  Cofactors: Mg(2+)
  Location: Cytoplasm
  Function: Catalyzes the addition of meso-diaminopimelic acid to the nucleotide precursor UDP-N-acetylmuramoyl-L-alanyl-D-glutamate (UMAG) in the biosynthesis of bacterial cell-wall peptidoglycan.
Member: UDP-N-acetylmuramyl-tripeptide synthetase 2, gene murE2 (OB1998), UniProt Q8CZE4, EC 6.3.2.-
  Location: Cytoplasm
  Function: Catalyzes the addition of an amino acid to the nucleotide precursor UDP-N-acetylmuramoyl-L-alanyl-D-glutamate (UMAG) in the biosynthesis of bacterial cell-wall peptidoglycan.
  Evidence for the pathway: by sequence model
Member: UDP-N-acetylglucosamine--N-acetylmuramyl-(pentapeptide) pyrophosphoryl-undecaprenol N-acetylglucosamine transferase, gene murG (OB1093), UniProt Q8CUL4, EC 2.4.1.227
  di-trans,octa-cis-undecaprenyl diphospho-N-acetyl-alpha-D-muramoyl-L-alanyl-D-glutamyl-meso-2,6-diaminopimeloyl-D-alanyl-D-alanine + UDP-N-acetyl-alpha-D-glucosamine = di-trans,octa-cis-undecaprenyl diphospho-[N-acetyl-alpha-D-glucosaminyl-(1->4)]-N-acetyl-alpha-D-muramoyl-L-alanyl-D-glutamyl-meso-2,6-diaminopimeloyl-D-alanyl-D-alanine + UDP + H(+) [RHEA:31227]
  Location: Cell membrane; Peripheral membrane protein; Cytoplasmic side
  Function: Cell wall formation. Catalyzes the transfer of a GlcNAc subunit on undecaprenyl-pyrophosphoryl-MurNAc-pentapeptide (lipid intermediate I) to form undecaprenyl-pyrophosphoryl-MurNAc-(pentapeptide)GlcNAc (lipid intermediate II).
  Evidence for the pathway: by sequence model
Member: Glutamate racemase, gene murI (OB2108), UniProt Q8EPJ4, EC 5.1.1.3
  L-glutamate = D-glutamate [RHEA:12813]
  Evidence for the pathway: by sequence model

Pathway: peptidoglycan biosynthesis (cell wall biogenesis) in Oceanobacillus iheyensis (strain DSM 14371 / CIP 107618 / JCM 11309 / KCTC 3954 / HTE831).
